Candidate Homo sapiens genes, from OCR of the figure and alias matching: DMP1, FGF23, PHEX

Caption: The figure shows a scheme illustrating the ASARM-model and the pharmacological effects of SPR4-peptide (bimodal) in HYP and wild type mice. The numbers highlighted in the circles refer to the explanations in the following text. Interactions between DMP1, PHEX, α5β3 integrin and ASARM-peptides occur on the osteocyte cell-surface. The interactions are, extracellular, dynamic and competitive. Arrows linking other factors represented in the cartoon illustrate positive and negative effector relationships: (1) Phosphorylated DMP1- ASARM motif is required for binding to PHEX and the RGD motif of DMP1 binds to α5β3 integrin to form a [(PHEX)-(DMP1)-(α5β3 integrin)] trimeric complex. This interaction occurs on the cell surface of the osteocyte where PHEX and α5β3-integrin have an intramembranous, domain a short intracellular domain and a large extracellular domain; (2) Formation of the [(PHEX)-(DMP1)-(α5β3 integrin)] trimeric complex initiates a signaling pathway (MAPK/Erk) that suppresses FGF23 expression; (3) Suppressed FGF23 results in increased serum phosphate by de-repressing renal Na-dependent phosphate transport and increasing bone mineralization; (4) SPR4-peptide binds to DMP1-ASARM motif and chronic administration (infusion) competitively prevents the binding of DMP1 to PHEX; (5) This results in increased expression of FGF23; (6) The increased FGF23 results in hypophosphatemia and has a negative effect on mineralization; (7, 8 & 9) The binding of PHEX to the DMP1-ASARM-motif is also competitively regulated by free ASARM-peptide. Specifically, free ASARM-peptide can directly bind to PHEX preventing the binding to DMP1 and thereby disrupting the [PHEX-DMP1-α5β3 integrin] trimeric complex and increasing FGF23 expression; (6 & 9) This inhibits mineralization and induces hypophosphatemia by increasing FGF23; (10 & 6) Free ASARM-peptides can also directly inhibit renal phosphate uptake and mineralization (, , , , , –, , , –). In X-linked and autosomal recessive rickets there are high levels of circulating ASARM-peptides (, , ). In vitro and in vivo (bolus and infusion) administration of ASARM-peptides and transgenic mice over expressing ASARM-peptides cause mineralization defects and hypophosphatemia (–, –, , –, –); (11) The pleiotropic effects of SPR4- peptide occurs because SPR4-peptide also binds and neutralizes ASARM-peptides; (1, 11, 12 & 13) Thus, under conditions of ASARM depletion and/or acute bolus administration of SPR4, the formation of the trimeric complex is favored because of reduced ASARM-peptides (neutralized by SPR4); (2 & 3) This in turn results in reduced FGF23 expression hyperphosphatemia and increased mineralization. This model also explains the different effects of SPR4-peptide administration in wild-type and HYP mice since HYP-mice have defective PHEX and increased circulating ASARM-peptides.
Paper: SPR4-peptide Alters Bone Metabolism of Normal and HYP Mice. Lesya V Zelenchuk, et al. Bone. ;72:23-33. PMC4342984, F6
Pathway figure: The figure shows a scheme illustrating the ASARM-model and the pharmacological effects of SPR4-peptide (bimodal) in HYP and wild type mice
